Pathway figure: A) Construction of PEA nanozymes from EGCG and L‐arginine (L‐Arg) via oxidative polymerization, Schiff‐base condensation, and Michael addition
Paper: PMC13042590
Candidate Homo sapiens genes, from OCR of the figure and alias matching: SHH, CTNNB1, ORAI1, CDK4
